UDP-N-acetyl-alpha-D-glucosamine biosynthesis in Streptococcus pneumoniae serotype 19F (strain G54)

Class: Nucleotide-sugar biosynthesis

Sub-pathway: N-acetyl-alpha-D-glucosamine 1-phosphate from alpha-D-glucosamine 6-phosphate (route II)
Step 2 of 2: Bifunctional protein GlmU, gene glmU (SPG_0913), UniProt B5E4A8, EC 2.7.7.23, 2.3.1.157
  alpha-D-glucosamine 1-phosphate + acetyl-CoA = N-acetyl-alpha-D-glucosamine 1-phosphate + CoA + H(+) [RHEA:13725]
  N-acetyl-alpha-D-glucosamine 1-phosphate + UTP + H(+) = UDP-N-acetyl-alpha-D-glucosamine + diphosphate [RHEA:13509]
  Cofactors: Mg(2+)
  Location: Cytoplasm
  Function: Catalyzes the last two sequential reactions in the de novo biosynthetic pathway for UDP-N-acetylglucosamine (UDP-GlcNAc). The C-terminal domain catalyzes the transfer of acetyl group from acetyl coenzyme A to glucosamine-1-phosphate (GlcN-1-P) to produce N-acetylglucosamine-1-phosphate (GlcNAc-1-P), which is converted into UDP-GlcNAc by the transfer of uridine 5-monophosphate (from uridine 5-triphosphate), a reaction catalyzed by the N-terminal domain.
  Evidence for the pathway: by sequence model

Sub-pathway: UDP-N-acetyl-alpha-D-glucosamine from N-acetyl-alpha-D-glucosamine 1-phosphate
Step 1 of 1: Bifunctional protein GlmU, gene glmU (SPG_0913), UniProt B5E4A8, EC 2.7.7.23, 2.3.1.157
  alpha-D-glucosamine 1-phosphate + acetyl-CoA = N-acetyl-alpha-D-glucosamine 1-phosphate + CoA + H(+) [RHEA:13725]
  N-acetyl-alpha-D-glucosamine 1-phosphate + UTP + H(+) = UDP-N-acetyl-alpha-D-glucosamine + diphosphate [RHEA:13509]
  Cofactors: Mg(2+)
  Location: Cytoplasm
  Evidence for the pathway: by sequence model
